Reaction: 1,2-Diacyl-sn-glycerol(14:0/20:5(5Z,8Z,11Z,14Z,17Z)) (MNXM1091508) + CDP-ethanolamine (MNXM1103456) = Phosphatidylethanolamine(14:0/20:5(5Z,8Z,11Z,14Z,17Z)) (MNXM1093843) + CMP (MNXM1103302)
Not balanced or not checked.
Compounds:
- 1,2-Diacyl-sn-glycerol(14:0/20:5(5Z,8Z,11Z,14Z,17Z)) (MNXM1091508; biggM:12dgr140205n3)
- CDP-ethanolamine (MNXM1103456; chebi:57876), C11H19N4O11P2, charge -1, SMILES NC1=NC(=O)N([C@@H]2O[C@H](COP(=O)([O-])OP(=O)([O-])OCC[NH3+])[C@@H](O)[C@H]2O)C=C1
- Phosphatidylethanolamine(14:0/20:5(5Z,8Z,11Z,14Z,17Z)) (MNXM1093843; biggM:pe140205n3)
- CMP (MNXM1103302; chebi:60377), C9H12N3O8P, charge -2, SMILES NC1=NC(=O)N([C@@H]2O[C@H](COP(=O)([O-])[O-])[C@@H](O)[C@H]2O)C=C1

The same reaction in each source database:
- BiGG: CMP C9H12N3O8P + H+ + Phosphatidylethanolamine(14:0/20:5(5Z,8Z,11Z,14Z,17Z)) = CDPethanolamine C11H19N4O11P2 + 1,2-Diacyl-sn-glycerol(14:0/20:5(5Z,8Z,11Z,14Z,17Z))

Names: CDP-ethanolamine: diacylglycerol ethanolamine phosphotransferase (14:0/20:5(5Z,8Z,11Z,14Z,17Z))

Source identifiers: BiGG ETHAPT_MYRS_EPA_c
MetaNetX MNXR156245
